FSCN2: pathway-derived functional interactions
Reactome functional interaction network. Organism: Homo sapiens.

- FSCN2 is acted on by [activation] OTOG, OTOGL, STRC.
- FSCN2 is functionally linked, without direction, to [same complex] CAPZA1, CAPZA2, CAPZB, CASK, CDH23, CIB2, CLIC5, EPB41L1, EPB41L3, EPS8, EPS8L2, ESPN, ESPNL, EZR, GRXCR1, GRXCR2, GSN, LHFPL5, MPP1, MSN, MYH9, MYO15A, MYO1C, MYO3A, MYO3B, MYO7A, PCDH15, PJVK, PLS1, RDX, RIPOR2, SPTAN1, SPTBN1, TMC1, TMC2, TMIE, TPRN, TRIOBP, TWF1, TWF2, USH1C, USH1G, WHRN, XIRP2.